# SDHC
Organism: Homo sapiens
Identifier: Q99643
Protein name: Succinate dehydrogenase cytochrome b560 subunit, mitochondrial

Regulation collected from pathway and interaction resources:
1. SDHD (Succinate dehydrogenase [ubiquinone] cytochrome b small subunit, mitochondrial) activates SDHC [HINT, Wang; PMID 33961781, 37098072]

Intercellular roles and location: intracellular, transmembrane